Target: RPA4
Organism: Homo sapiens
Identifier: Q13156
Protein name: Replication protein A 30 kDa subunit

Regulation collected from pathway and interaction resources:
1. RAD23B (Lysine-specific demethylase RAD23B) activates RPA4 [SIGNOR; PMID 24086043]
2. Signalling regulators without a cited paper, each activates RPA4: CDK4, STK17A [Wang]
3. Binding partners, no direction known: RPA1 [DIP, HINT, HPRD, IntAct, Lit-BM-17; PMID 7760808, 25499885, 33961781, 26186194]; RPA3 [DIP, HINT, HPRD, IntAct, Lit-BM-17; PMID 7760808, 33961781, 26186194]; XPA [HPRD, Lit-BM-17; PMID 7565690]

Intercellular roles and location: intracellular